Endocytic lysosomal uptake leading to liver fibrosis (part 1 of 2)
Adverse outcome pathway 144, AOP-Wiki. Short name: lysosomal uptake induced liver fibrosis
OECD status: Under Review

Abstract:
Hepatotoxicity is known to be an important endpoint of regulatory concern; it has been one of the frequent reasons for pharmacovigilance safety reports and human health risk assessments. Liver fibrosis, in particular, is a health problem resulting from chronic or repeated-dose chemical exposure and it is considered as an adverse outcome of regulatory interest. Liver fibrosis is a long and complex process involving various hepatic cell types, molecular mediators, receptors and signaling pathways. It occurs as a result of the imbalance between collagen deposition and destruction but also changes in the extracellular matrix composition (ECM). Due to this complexity appropriate cell model is currently unavailable.
The current AOP links endocytic lysosomal uptake and the formation of liver fibrosis. The molecular initiating event (MIE) is endocytic lysosomal uptake of chemicals, leading to lysosomal disruption, the first key event (KE). Lysosomal disruption induces mitochondrial dysfunction, which leads to cell injury and both apoptosis and necrosis. Lysosomal disruption, mitochondrial dysfunction, and cell injury/death present KEs on the cellular level. Cell death releases damage-associated molecular patterns (DAMPs) which leads to increased production of pro-inflammatory mediators, the next KE along the path. Inflammatory mediators attract and activate leukocytes, which present the next KE. Activated leukocytes through molecular mediators activate hepatic stellate cells, which increases α-SMA in them. This KE increases the amount of collagen I and III, which causes its accumulation. Collagen accumulation presents KE at the tissue level and leads to adverse outcome (AO) - liver fibrosis, which changes the normal functioning of the whole organ. There is also an important on-going process present throughout the pathway, which is connected with different KEs- oxidative stress. It is not classified as individual KE, but described in KEs and KERs related to it.
The value of this AOP is that it might support chemical risk assessment by identifying upstream biomarkers for adverse outcome, even though the adequate cell model is not available. This systematic organization of existing knowledge, but also of present uncertainties can facilitate regulatory processes, but also indicate the need for the new testing methods.
The AOP endocytic lysosomal uptake to liver fibrosis has high biological plausibility, supported with empirical evidence. However, quantitative data and temporal sequences between KEs are currently lacking and further efforts are necessary for their provision, but where temporal sequences between KEs are available, they are presented.

Events in order:
1. Molecular initiating event: Endocytotic lysosomal uptake [molecular level]
2. Key event: Disruption, Lysosome [cellular level]
3. Key event: Increase, Mitochondrial dysfunction [cellular level]
4. Key event: Increase, Cell injury/death [cellular level]
5. Key event: Increased Pro-inflammatory mediators [tissue level]
6. Key event: Leukocyte recruitment/activation [cellular level]
7. Key event: Increase, Hepatic stellate cell activation [cellular level]
8. Key event: Increase, Collagen accumulation [tissue level]
9. Adverse outcome: Increase, Liver fibrosis [organ level]

Causal links:
- Endocytotic lysosomal uptake -> Disruption, Lysosome (adjacent, evidence high)
- Disruption, Lysosome -> Increase, Mitochondrial dysfunction (adjacent, evidence high)
- Increase, Mitochondrial dysfunction -> Increase, Cell injury/death (adjacent, evidence moderate, quantitative understanding low)
- Increase, Cell injury/death -> Increased Pro-inflammatory mediators (adjacent, evidence high)
- Increased Pro-inflammatory mediators -> Leukocyte recruitment/activation (adjacent, evidence high)
- Leukocyte recruitment/activation -> Increase, Hepatic stellate cell activation (adjacent, evidence high)
- Increase, Hepatic stellate cell activation -> Increase, Collagen accumulation (adjacent, evidence high)
- Increase, Collagen accumulation -> Increase, Liver fibrosis (adjacent, evidence high)

Prototypical stressors: nanoparticles; ROS; o-methyl-serine dodecylamide hydrochloride (MSDH); 3-aminopropanal; artesunate (CAS 88495-63-0); Chloroquine bis(phosphate) (CAS 50-63-5); Norfloxacin (CAS 70458-96-7); Ciprofloxacin (CAS 85721-33-1)

Taxa (evidence): human (high), mouse (high), rat (high)
Life stages: Not Otherwise Specified
Sex: Unspecific

Background:
Liver fibrosis is currently an important health problem potentially leading in its progressive form to cirrhosis and as such presents a significant economic burden (Lim and Kim, 2008). The only therapy for chronic liver failure is liver transplantation, with 5.500 liver transplantations in Europe on a yearly basis, costing up to €100.000 (approximately US$110.000) the first year (Safadi and Friedman, 2002) and estimated mean cost of US$163.438 in United States (van der Hilst et al., 2008). There are constant research attempts for new therapeutic strategies, but so far without success. AOP concept presents an alternative approach which organizing mechanistic toxicological knowledge can lead to the prevention of liver fibrosis.
The use and possible applications of nanomaterials (NMs) are in constant increase, for example in food, food-related products or cosmetics. Therefore, the safety of NMs systemically taken up in the body needs to be ensured. The liver is known to be one of the main target organs for ingested NMs, but inhaled particles can also reach the liver upon clearance from the lung (Johnston et al., 2010; Cui et al., 2011; Geraets et al., 2012). In vivo experiments on gavaged or injected (intraperitoneal or intravenously) TiO2 suggest a wide range of adverse effects on the liver: an increase in general serum markers for liver damage such as Alanine Aminotransferase or Aspartate Aminotransferase (Liu et al., 2009; Duan et al., 2010), an increase in inflammatory markers such as pro-inflammatory cytokines and/or infiltration of inflammatory cells (Ma et al., 2009; Cui et al., 2011; Kermanizadeh, 2012), an increase of markers for oxidative stress (Liu et al., 2010; Soliman et al., 2013), apoptosis, necrosis and also fibrosis (Chen et al., 2009; Alarifi et al., 2013). Oral NM administration appeared to induce overall milder adverse effects than systemic administration, most likely due to the typically limited absorption of NMs in the GI tract. Thus, it is important to keep in mind that the route of exposure and the size of the NM, play an important role whether these reach the liver, and to which extent they're accumulated (Kermanizadeh, 2014).
Once a chemical is taken up by a cell, it is transported into the lysosome. In the lysosome, the acidic environment can enhance the solubility of a NM, or it remains in the initial nano form. Both situations can induce toxicity, causing lysosomal swelling, followed by lysosomal damage and the release of pro-apoptotic proteins (Wang et al., 2013; Cho et al., 2011; Cho et al., 2012). But not only NMs cause lysosomal damage: fluoroquinolones (Ouedraogo et al., 2000), lysosomotropic detergents such as o-methyl-serine dodecylamide hydrochloride (Villamil Giraldo et al., 2016), artesunate (Yang et al., 2014), chloroquine (Ashoor et al., 2013) can do the same, and Reactive Oxygen Species (ROS) such as H2O2 can amplify this effect (Repnik et al., 2012). The amount of lysosomal enzymes released into the cytosol regulates the cell death pathway: controlled increased permeability of lysosomal membrane, caused by limited level of stress, plays a vital role in the induction of apoptosis, whereas massive lysosomal rupture, caused by high-stress levels, leads to necrosis (Bursch, 2001; Guicciardi et al., 2004). Lysosomes are known to trigger mitochondrial-mediated cell death by the release of cathepsins into the cytosol (Repnik et al., 2012). At the same time, however, lysosomes themselves are a source of ROS, which can lead to damage of the mitochondrial membrane (Wang et al., 2013; Kubota et al., 2010). Cell death further leads to inflammation (Faouzi et al., 2001), which activates hepatic stellate cells and induce them to secrete collagen (Casini et al., 1997). It is established that collagen accumulation is a prephase of liver fibrosis (Bataller and Brenner, 2005; Lee and Friedman, 2011).
Overall, the connection between lysosomal and mitochondrial damage with liver inflammation and further on with fibrosis, is well known, regardless if triggered by chemicals, proteins or NMs (reviewed in Malhi and Gores, 2008; Kong et al., 2014). Therefore, due to its high importance, it is described extensively in the current AOP.

Evidence for chemical initiation (Endocytotic lysosomal uptake):
Several well-known drugs have lysosomotropic abilities including chloroquine, the antipsychotics chlorpromazine, thioridazine, aripiprazole, the antidepressants desipramine, imipramine, and clomipramine, as well as fluoroquinolone antibiotics; another substance group are lysosomotropic detergents (Villamil Giraldo et al., 2014; Ouedraogo et al., 2000).
Fluoroquinolones such as lomefloxacin, norfloxacin, BAYy 3118 and ciprofloxacin are lysosomotropic substances because of their Lewis acid–base properties characterized by pKa nearby neutrality (Ouedraogo et al. 2000). The anti-malarial and anti-inflammatory agent chloroquine is a basic lipophilic and therefore lysosomotropic compound that accumulates in lysosomes via pH partitioning (Ashoor et al. 2013). 3-aminopropanal has the structure of a weak lysosomotropic base, concentrates within the acidic vacuolar compartment and causes lysosomal rupture (Yu et al., 2003). Artesunate preferably accumulates in the lysosomes (Yang et al., 2014)
Most nanoscale macromolecules and molecular assemblies are internalized through endocytosis upon contact with the cell membrane. Intracellular trafficking of NPs following endocytosis has been reported to be mediated via the endosomal pathway through early endosomes, late endosomes and then lysosomes (Gilleron et al., 2013; Yang et al., 2013; Ng et al., 2015). Verma and Stellacci showed that 3.4-nm gold NPs were taken up into macrophages via pinocytosis and 24 h after internalization they were found in lysosomes. This endocytic fate has also been observed for iron oxide NPs and fullerenes (Verma and Stellacci, 2010).
Jin et al. investigated the cytotoxicity of Nanotitanium dioxide TiO2 (an industrial material used as an additive in cosmetics, pharmaceuticals, and food colorants and able to penetrate the skin) in mouse fibroblast (L929) cells. They saw that TiO2 NPs were phagocytosed and encapsulated in the lysosomes (Jin et al. 2008).
The rate and mechanism of NP uptake are dependent on physiochemical causes related to the properties of the NPs and the cells, but also the local microenvironment (Zhang, 2015). Nanomaterial shape and size contribute significantly to their interaction with cells (Verma and Stellacci, 2010; Oh, 2014). Several reports showing that NPs of 20—50nm are taken up more rapidly than smaller or larger particles (Lu et al., 2009; Iversen et al., 2011; Dykman and Khlebtsov, 2014).
Other variables that could influence the uptake of a NP cargo include orientation, density and steric freedom of targeting ligands and surface groups (Cleal et al., 2013). Most NPs are first coated with serum proteins before they reach cell plasma membranes; endocytosis patterns of aggregated or agglomerated NPs differ from the one of individual NPs (Oh and Park, 2014).
Harush-Frenkel et al. compared the endocytosis into HeLa cells of NPs exposing either a negative or positive charge on their surface and found that the exposed charge significantly affected their ability to internalize as well as the cellular endocytosis mechanism utilized. Negatively charged NPs showed an inferior rate of endocytosis and did not utilize the clathrin-mediated endocytosis pathway, while positively charged NPs internalize rapidly primarily via clathrin-mediated pathways as well as macropinocytosis. When the clathrin-mediated endocytosis pathway is blocked positively charged NPs activate a compensatory endocytosis pathway that results in enhanced accumulation of NPs (Harush-Frenkel et al., 2007). In contrast, a higher uptake of negatively charged quantum dot NPs has been reported in HEK cells by Zhang and Monteiro-Riviere (2009).
Schuetz et al. demonstrated that positively charged SiNPs enter cells largely via dynamin 2-dependent caveolar internalization rather than clathrin-mediated endocytosis and accumulate in lysosomes (Schuetz et al., 2016).
Ng et al. have shown that the uptake of 20 nm size AuNPs in MRC5 lung fibroblasts and Chang liver cells was dependent upon clathrin-mediated endocytosis (Ng et al., 2014). Yang et al. studied the cellular uptake of ultra-small fluorescent gold nanoclusters (AuNCs) by HeLa cells and found that this energy-dependent process involved multiple mechanisms, with clathrin-mediated endocytosis and macropinocytosis appearing to play a significant role, whereas the caveolin-mediated pathway contributing only to a lesser extent (Yang et al., 2013).
Gilleron et al. monitored the uptake of lipid NPs (LNPs) loaded with traceable siRNAs in different cell types in vitro and in mouse liver and found that LNPs enter cells by both constitutive and inducible pathways in a cell type-specific manner using clathrin-mediated endocytosis as well as macropinocytosis (Gilleron et al., 2013).
Saw et al. showed that the major uptake of confeito Au NP of 30 nm was both clathrin and caveolin mediated endocytosis, while for 60, 80 and 100 nm NP was via clathrin mediated pathway. Internalization by both clathrin and caveolin pathways explains higher cellular uptake of 30 nm Au NP compared to other ones (Saw et al., 2018). However, Brandenberger et al. showed that uptake of 30 nm citrate-cappedsphere Au NP was by a macroopinocytosis mechanism (Brandenberger et al., 2010).
It is obvious that not only size of NP, but also the surface property and shape are also important factors in the type of cellular uptake of NPs. As demonstrated earlier cationic NPs favor clathrin mediated endocytosis possibly due to electrostatic interaction with the cell surface receptors. However, not all the studies confirmed this preference of cationic NPs for clathrin mediated internalization. In contrast, caveolin mediated endocytosis occurs by interaction between hydrophobic group of NP with lipid raft on cell surface (Chakraborty and Jana, 2015). There is a connection between the endocytosis mechanism and the subcellular localization of the NPs. Clathrin mediated endocytosis leads to localization of NPs to the lysosome. Also, it has been found that if uptake of NPs occurs via both clathrin and lipid raft- mediated endocytosis, subcellular localization will also be mainly lysosomal. Caveolin mediated uptake of NPs is followed with formation of vesicles with neutral pH and transport to endoplasmic reticulum, Golgi apparatus or even nucleus (Rejman et al., 2005)

Regulatory relevance (Increase, Liver fibrosis):
From the OECD - GUIDANCE DOCUMENT ON DEVELOPING AND ASSESSING ADVERSE OUTCOME PATHWAYS - Series on Testing and Assessment 18: "...an adverse effect that is of regulatory interest (e.g. repeated dose liver fibrosis)"

Overall assessment:
Assessment of the Weight-of-Evidence supporting the AOP
Concordance of dose-response relationships
The present AOP is a purely qualitative description of the pathway. The present literature does not provide quantitative information on dose-response relationships.
Temporal concordance among the key events and adverse outcome
There is empirical evidence to support that a change in KEup leads to a change in the respective KEdown, leading to the AO.
Strength, consistency, and specificity of association of adverse outcome and initiating event
There is strong empirical evidence on the link between MIE and AO that has been described.
Biological plausibility, coherence, and consistency of the experimental evidence
There is high biological plausibility in the description of the AOP and its components. The available data describing the AOP are logic, coherent and consistent with current biological knowledge.
Uncertainties, inconsistencies and data gaps
The present AOP description is plausible but entirely qualitative, and the addition of quantitative data on dose-response relationship and temporal scale would improve its applicability. Also, though there is strong empirical evidence supporting this AOP, at certain KERs we found some inconsistencies that need to be further investigated. Existing uncertainties and inconsistencies are stated in each KER description, but here we will describe the most important ones.
Repnik and colleagues detected that after exposure to LLOMe, cathepsins remain in lysosomes and are being degraded there which is in contradiction with most of the previous studies (Repnik et al., 2017). There is strong empirical evidence that incubation of cathepsin B with mitochondria and cytosolic factors increase mitochondrial permeabilization, but in some studies pharmacological inhibition of cathepsins or knockout of genes coding for cathepsins failed to prevent mitochondrial membrane permeabilization and cell death, suggesting that other lysosomal proteases might be responsible for Bid cleavage (Reiners et al., 2002; Boya et al., 2003).
The histochemical analysis of the hippocampus of rats treated with domoic acid for 15 days has revealed no presence of apoptotic bodies and no Fluoro-Jade B positive cells (Schwarz et al., 2014).
The inflammatory role of HMGB-1 is still not completely clear. There are many studies that confirm its pro-inflammatory activity, but in some experiments, highly purified HMGB-1 had little pro-inflammatory activity (Rouhiainen et al., 2007), while in another injection of recombinant HMGB-1 into infarcted heart muscle in vivo stimulated regeneration and repair (Limana et al., 2005).
Lloyd and colleagues found that several chemokines can stimulate the adherence of peripheral blood lymphocytes to ICAM-1 coated slides (Loyd et al., 1996). However, by using a parallel plate flow chamber, another study failed to observe such an effect (Carr et al., 1996).

Domain of applicability:
Life Stage Applicability
The described AOP is a general mechanism, that furthermore can be considered as not being limited to only the liver as the target organ. Also, to current knowledge, this AOP is not limited to a specific life stage.
Taxonomic Applicability
Most of the work performed to elaborate parts of this AOP was done using murine or human cells and cell lines, human blood samples or tissues, or mouse models. Examples include
mouse: Narumi et al., 1992; Fahy et al., 2001; Kagedal et al., 2001; Faouzi et al., 2001; Werneburg et al., 2002; Chen et al., 2007; Seki et al., 2007; Leung et al., 2008; Dalton et al., 2009; Lee et al., 2009 Gäbele et al., 2009; Nan et al., 2013; Pradere et al., 2013; McHedlidze et al., 2014; Chang et al., 2014;
rat: Rockey et al., 1992;George et al., 1999; Reeves et al., 2000; Luckey and Petersen, 2001; Duffield et al., 2005; Imamura et al., 2005; Natajaran et al., 2006; Liedtke et al., 2011; Li et al., 2012; Jung et al., 2015
human: Bleul et al., 1996; Miyamoto et al., 2000; Andersson et al., 2000; Yamada et al., 2001; Scaffidi et al., 2002; Safadi and Friedman, 2002; Boya et al., 2003; Cirman et al., 2004; Bataller and Brenner, 2005; Bell et al., 2006; Rockey and Friedman, 2006; Friedman, 2008; Lim and Kim, 2008; Winklhofer and Haass, 2010; Clarke et al., 2010; Hamacher-Brady et al., 2011; Santibañez et al., 2011; Lee and Friedman, 2011; Wang et al., 2013; Loos et al., 2014; Decaris et al., 2015; Sun et al., 2015;
Sex Applicability
As described above, the AOP is widely applicable, therefore no specific sex applicability is known at this point.

Essentiality of the key events:
The essentiality of almost all of the KEs in this AOP was rated high as there is much experimental evidence that the blocking of one KE prevents the next downstream KE and therefore the whole AOP. The essentiality of KE Mitochondrial dysfunction was rated as moderate, as there are two pathways to apoptosis (the next downstream KE), intrinsic and extrinsic, and only intrinsic pathway includes mitochondrial dysfunction (reviewed in Elmore, 2007).
Some of the evidence for the essentiality of KEs is listed below.
Exposure of cells to ammonium chloride prior to exposure to sphingosine resulted in the formation of NH3, which entered into lysosomes and became protonated and increased the pH of the organelle. This exposure prevented the accumulation of sphingosine in the lysosome and provided protection against its lysosomolytic and apoptosis-inducing effects (Kagedal et al., 2001).
Inhibition of lysosomal membrane permeabilization (LMP) with Baf A1 – that inhibits lysosomal vacuolar H+ ATPase, prevented mitochondrial membrane permeabilization (MMP) - the next downstream KE, while inhibition of MMP in Bax/Bak double knocks out cells didn't prevent LMP (Boya et al., 2003).
Faouzi and colleagues showed that the inhibition of apoptosis causes inhibition of the inflammatory response (Faouzi et al., 2001), while other study showed that an inhibitor of apoptosis is blocking the release of HMGB-1 mediator specifically (Bell et al., 2006).
A human CXC chemokine antagonist, growth-related oncogene GROα(8-73), inhibited calcium mobilization induced by MIP-2, and the pretreatment of mice with this antagonist inhibited, in a dose-dependent manner, the influx of neutrophils induced by MIP-2, TNF-α, LPS and IL-1β (McColl and Clark-Lewis, 1999).
There is strong evidence that the blockade of TGF-β alone is sufficient to completely block experimental fibrogenesis in the liver (reviewed in Gressner et al., 2002). The activation of HSCs can be partially blocked by anti-TGF-β antibodies (Zimmermann et al., 2010) and blocked by overexpression of Smad7, a natural antagonist of TGF-β signaling (Dooley et al., 2003). Macrophage depletion led to a significant reduction in the number of HSCs (Duffield et al., 2005).

Weight of evidence:
Summary Table
Provide an overall summary of the weight of evidence based on the evaluations of the individual linkages from the Key Event Relationship pages.
Support for essentiality of KEs
MIE Endocytic lysosomal uptake | Essentiality of the MIE is high. Exposure of cells to NH3 prevented the accumulation of sphingosine, known lysosomotropic agent, in the lysosomes and provided protection against its lysosomolytic and apoptotic effects (Kagedal et al., 2001).
KE1 Lysosomal disruption | Essentiality of the KE1 is high. Inhibition of LMP prevented MMP, the next downstream KE, and the entire pathway (Boya et al., 2003). The treatment of the cells with cathepsins inhibitors decreased MMP and prevented apoptosis (Roberg et al., 1999; Kagedal et al., 2001).
KE2 Mitochondrial dysfunction | Essentiality of the KE2 is moderate. There are two apoptotic pathways, intrinsic and extrinsic, and only intrinsic pathway includes mitochondrial dysfunction (reviewed in Elmore, 2007).
KE3 Cell death/injury | Essentiality of the KE3 is high. The inhibition of apoptosis causes blockage of the release of inflammatory mediators and inhibition of the inflammatory response (Faouzi et al., 2001; Bell et al., 2006).
KE4 Increased inflammatory mediators | Essentiality of the KE4 is high. Chemokine antagonist can prevent the influx of neutrophils (McColl and Clark-Lewis, 1999).
KE5 Leukocyte recruitment/ activation | Essentiality of the KE5 is high. Macrophage depletion leads to a significant reduction in the number of HSCs, the next downstream KE (Duffield et al., 2005). After bile duct ligation, Kupffer cell-depleted mice showed almost complete suppression of HSC activation and fibrosis (Seki et al., 2007).
KE6 HSC activation | Essentiality of the KE6 is high. Experimental inhibition of HSC activation prevents fibrosis (Friedman, 2002; Anan et al., 2006; Kisseleva and Brenner, 2008; Son et al., 2009).
KE7 Collagen accumulation | Essentiality of the KE7 is high. The continuing imbalance between the deposition and degradation of ECM is a pre-requisite of liver fibrosis (Lee and Friedman, 2011).
AO Liver fibrosis | It is generally accepted that any chronic and repeated liver injury can result in myofibroblast activation, leading to hepatic fibrosis and cirrhosis (Jaeschke, 2002; Lee William, 2003; Ramachandran and Kakar, 2009).
Support for Biological Plausibility of KERs
MIE->KE1 | Biological plausibility of the KER between MIE and KE1 is high. Trapping of lysosomotropic agents accumulates substances inside of the lysosomes, increases the volume of these organelles, and big lysosomes are more prone to rupture (Ono et al., 2003).
KE1->KE2 | Biological plausibility of the KER between KE1 and KE2 is high. In the last decade, there is a growing body of evidence about the strong functional link between lysosomes and mitochondria that play an important role in physiology and pathology (e.g. Todkar et al., 2017). The evidence also showed a link between lysosomal and mitochondrial damage, and that lysosomal damage precedes mitochondrial injury (e.g. Droga-Mazovec et al., 2008; Ghosh et al., 2011).
KE2->KE3 | Biological plausibility of the KER between KE2 and KE3 is high. There is functional mechanistic understanding supporting this relationship between KE2 and KE3, involving ROS formation, ATP depletion and apoptogenic factors (Richter et al., 1996; Leist et al., 1997; Nicotera et al., 1998; Brenner and Mak, 2009; Lu et al., 2014; Zhou et al., 2015).
KE3->KE4 | Biological plausibility of the KER between KE3 and KE4 is high. The dead cells can secrete inflammatory mediators that trigger the infiltration of immune cells. However, if this becomes chronic it has the potential to enhance tissue damage and ultimately induce fibrosis (Jaeschke, 2002; Cullen et al., 2013).
KE4->KE5 | Biological plausibility of the KER between KE4 and KE5 is high. There is much evidence that application of chemokines attracts leukocytes to a specific site in different species (Beck et al., 1997; Lee et al., 2000; Fahy et al., 2001; Nikiforou et al., 2016).
KE5->KE6 | Biological plausibility of the KER between KE5 and KE6 is high. The recruitment of immune cells from the circulation into the injured tissue is the key mechanism during fibrogenesis in the liver (Heymann and Tacke, 2016).
KE6->KE7 | Biological plausibility of the KER between KE6 and KE7 is high. The functional relationship between stellate cells activation and collagen accumulation is consistent with established biological knowledge (Milani et al., 1994; Benyon and Arthur; 2001; Safadi and Friedman, 2002; Kershenobich Stalnikowitz and Weisssbrod , 2003; Bataller and Brenner, 2005; Kolios et al., 2006; ; Guo and Friedman, 2007; Li, Jing-Ting et al., 2008; López-Novoa and Nieto, 2009; Lee und Friedman 2011).
KE7->AO | Biological plausibility of the KER between KE7 and AO is high. By definition, liver fibrosis is the excessive accumulation of ECM proteins that are produced by HSCs. The KER between this KE and the AO is undisputed (Poynard et al., 1997; Bataller and Brenner, 2005; Rockey and Friedman, 2006; Brancatelli et al., 2009; Lee and Friedman, 2011).
Empirical Support for KERs
MIE->KE1 | Empirical support of the KER between MIE and KE1 is high. Even the accumulation of substances that are physiologically present in lysosomes, such as pro-cathepsins, can lead to lysosomal dysfunction (Jung et al., 2015). Sphingosine is a lysosomotropic agent that accumulates within the lysosomes, where it permeabilizes the membrane via a detergent mechanism and provokes the release of lysosomal enzymes (Kagedal et al., 2001). NM captured in lysosomes can cause lysosomal swelling, disruption and the release of pro-apoptotic proteins (Cho et al., 2011; Cho et al., 2012; Wang et al., 2013).
KE1->KE2 | Empirical support of the KER between KE1 and KE2 is high. LMP is detected a couple of hours earlier than MMP, after exposure to ciprofloxacine, norfloxacine and hydroxychloroquine, and cells with MMP are sub-ensemble of the group of cells with LMP (Boya et al., 2003). When isolated mitochondria are incubated with purified cathepsin B in the presence of cytolic extracts, a release of cytochrome c from mitochondria is detected (Guicciardi et al., 2000). The microinjection of cathepsin D to the cell causes cytochrome c release, caspases activation, and apoptosis (Roberg et al., 2002). Bid protein needs to be cleaved in order to cause cytochrome c release (Luo et al., 1998; Gross et al., 1999; Stoka et al., 2001). Incubation of Bax with isolated mitochondria resulted in cytochrome c release while Bcl-xl inhibits this release (Jurgensmeier et al., 1998).
KE2->KE3 | Empirical support of the KER between KE2 and KE3 is moderate. Mice injected intraperitoneally with DomA have shown an increase of the TUNEL positive cells in the hippocampus, decreased indicators of mitochondria function and elevated ROS levels (Lu et al., 2012, Wu et al., 2012). The incidence of downstream KE (cell death) is higher than the incidence of downstream KE (mitochondrial dysfunction). In vitro studies (Giordano et al., 2007; 2009) suggest that both KEs are affected by the same dose of DomA and that the incidence of KE down (cell death) is higher than the incidence of KE up (mitochondrial dysfunction), with KE up happening earlier than KE down.
KE3->KE4 | Empirical support of the KER between KE3 and KE4 is high. During the apoptosis of Jurkat cells treated with various agents, HMGB-1 was released into the media (Bell et al., 2006), which was found to activate leukocytes and stimulate the production of pro-inflammatory mediators in vitro (Li et al., 2004; Zimmermann et al., 2004). ATP can also stimulate the production of pro-inflammatory cytokines from macrophages (Ferrari et al., 1997; Ferrari et al., 2006). Neutralization or genetic deficiency of IL-1 inhibited inflammation responses to injected dead cells (Chen et al., 2007; Kono et al., 2010). Injection into mice of a variety of other dead cell types that genetically lack both IL-1α and IL- 1β stimulated an inflammatory response that was equivalent to that of wildtype necrotic cells (Kono et al., 2010). This implicates that IL-1 that is driving the sterile inflammatory response in many cases is not coming directly from the dead cell but is produced by cells in the host upon recognition of cell death.